Reaction: dGDP [side 1] + dADP [side 2] = dGDP [side 2] + dADP [side 1]
Mass and charge balanced. Transport between compartments.
Compounds:
- dGDP (MNXM436; chebi:58595), C10H12N5O10P2, charge -3, SMILES NC1=NC2=C(N=CN2[C@H]2C[C@H](O)[C@@H](COP(=O)([O-])OP(=O)([O-])[O-])O2)C(=O)N1
- dADP (MNXM735047; chebi:57667), C10H12N5O9P2, charge -3, SMILES NC1=NC=NC2=C1N=CN2[C@H]1C[C@H](O)[C@@H](COP(=O)([O-])OP(=O)([O-])[O-])O1

The same reaction in each source database:
- BiGG: DGDP C10H12N5O10P2 [cytosol] + DADP C10H12N5O9P2 [mitochondrion] = DADP C10H12N5O9P2 [cytosol] + DGDP C10H12N5O10P2 [mitochondrion]
- BiGG: DADP C10H12N5O9P2 [cytosol] + DGDP C10H12N5O10P2 [mitochondrion] = DGDP C10H12N5O10P2 [cytosol] + DADP C10H12N5O9P2 [mitochondrion]
- VMH: dADP [cytosol] + dGDP [mitochondrion] => dGDP [cytosol] + dADP [mitochondrion]
- VMH: dGDP [cytosol] + dADP [mitochondrion] => dADP [cytosol] + dGDP [mitochondrion]

Names: DADP transport via dGDP antiport; DGDP transport via dADP antiport

Source identifiers: BiGG DNDPt11m, BiGG DNDPt35m, VMH DNDPt11m, VMH DNDPt35m
MetaNetX MNXR97629
